# Ide
Organism: Mus musculus
Protein name: Insulin-degrading enzyme

Ligands in cell-cell communication lists:
Igf1 (Insulin-like growth factor 1): listed by Ding 2016
Igf2 (Insulin-like growth factor 2): listed by Ding 2016